A drug group

Name of this drug group: Lifirafenib
KEGG drug group DG03009

Members
  D11410  Lifirafenib (USAN/INN)
  D11411  Lifirafenib maleate (USAN)
